Organism: Chloroflexus aurantiacus (strain ATCC 29366 / DSM 635 / J-10-fl)

Member: Acyl carrier protein, gene acpP (Caur_3419), UniProt A9WKH6
  Location: Cytoplasm
  Function: Carrier of the growing fatty acid chain in fatty acid biosynthesis.
  Evidence for the pathway: by sequence model

Pathway: fatty acid biosynthesis (lipid metabolism) in Chloroflexus aurantiacus (strain ATCC 29366 / DSM 635 / J-10-fl).
